# calpain-15
KEGG ortholog K08582
Symbol: CAPN15
EC: 3.4.22.-

[Functional classification]
KEGG Orthology (KO) > Brite Hierarchies > Protein families: metabolism > Peptidases and inhibitors
Peptidases and inhibitors > Cysteine peptidases > Family C2: calpain family

[Genes in model organisms]
Homo sapiens (human): CAPN15
Mus musculus (house mouse): Capn15
Drosophila melanogaster (fruit fly): sol
Caenorhabditis elegans (nematode): clp-9, clp-10
Rattus norvegicus (rat): Capn15
Danio rerio (zebrafish): capn15

[Cross-references]
GO: 0004198

[References]
Kamei M et al. SOLH, a human homologue of the Drosophila melanogaster small optic lobes gene is a member of the calpain and zinc-finger gene families and maps to human chromosome 16p13.3 near CATM (cataract with microphthalmia). Genomics 51:197-206 (1998) PMID:9722942
